Pathway figure: Cellular response to small molecules that selectively stall protein synthesis by the ribosome
Paper: Cellular response to small molecules that selectively stall protein synthesis by the ribosome. Nadège Liaud, et al. PLoS Genet. 2019 Mar;15(3):e1008057. PMC6436758, F7
Automatic matches of the figure's words to Homo sapiens gene names (unchecked): ZNF622, ASCC3, ASCC1, ASCC2, EIF6, HBS1L, PELO, LTN1, NEMF
Automatic matches of the figure's words to Mus musculus gene names (unchecked): Ascc3, Ascc1, Ascc2, Eif6, Hbs1l, Pelo, Ltn1, Nemf

Caption: PELO/HBS1L detection of PF8503-stalled 80S ribosomes activates a translation quality control pathway that includes ASC-1 (ASCC1-3), which recognizes a K63-linked polyubiquitin signal on the ribosome. These steps are also triggered by HHT. After the 60S subunit is released from the stalled 80S ribosome, RQC may clear the stalled peptidyl-tRNA (LTN1/NEMF). In late steps of recycling, PF8503 bound in the exit tunnel may interfere with quality control functions of ZNF622 and EIF6.
